# EphA8 (EPH receptor A8)

Organism: Homo sapiens
Source: Phospho.ELM

Substrates and sites (1):
- EPHA8 (EPH receptor A8): Y839; Y616
